One subsystem of papla-GEM, a genome-scale metabolic model of Papiliotrema laurentii: 5 reactions and 16 genes.

1. adenylate cyclase, EC 4.6.1.1
   ATP => 3',5'-cyclic AMP + diphosphate  (cytoplasm)
   Genes: PAPLA_06334

2. D-fructose transport
   D-fructose [extracellular] + H+ [extracellular] => D-fructose [cytoplasm] + H+ [cytoplasm]
   Genes: PAPLA_00042 or PAPLA_00685 or PAPLA_03284 or PAPLA_03783 or PAPLA_04099 or PAPLA_05346 or PAPLA_06410

3. D-galactose transport
   D-galactose [extracellular] + H+ [extracellular] => D-galactose [cytoplasm] + H+ [cytoplasm]
   Genes: PAPLA_00042 or PAPLA_00630 or PAPLA_00685 or PAPLA_01743 or PAPLA_03284 or PAPLA_03783 or PAPLA_04099 or PAPLA_05346 or PAPLA_05481 or PAPLA_05589 or PAPLA_06410

4. D-mannose transport
   D-mannose [extracellular] + H+ [extracellular] => D-mannose [cytoplasm] + H+ [cytoplasm]
   Genes: PAPLA_00042 or PAPLA_00685 or PAPLA_03284 or PAPLA_03783 or PAPLA_04099 or PAPLA_05346 or PAPLA_06410

5. glucose transport
   D-glucose [extracellular] => D-glucose [cytoplasm]
   Genes: PAPLA_00042 or PAPLA_00165 or PAPLA_00630 or PAPLA_00685 or PAPLA_01056 or PAPLA_01743 or PAPLA_02101 or PAPLA_03284 or PAPLA_03783 or PAPLA_03867 or PAPLA_04099 or PAPLA_05346 or PAPLA_05481 or PAPLA_05589 or PAPLA_06410

Subsystem: Meiosis - yeast